A KEGG ortholog group

Reactions catalysed
* (2S,3R)-3-Hydroxybutane-1,2,3-tricarboxylate <=> Pyruvate + Succinate (R00409)

Pathways
* Propanoate metabolism (map00640)
* Metabolic pathways (map01100)
* Microbial metabolism in diverse environments (map01120)
* Carbon metabolism (map01200)

Modules
* Methylcitrate cycle (M00982)

Functional classification
* Enzymes > 4. Lyases > 4.1  Carbon-carbon lyases > 4.1.3  Oxo-acid-lyases > 4.1.3.30  this ortholog

The ortholog described above: methylisocitrate lyase
KEGG ortholog K03417
Symbol: prpB
EC: 4.1.3.30

Genes in model organisms
* Escherichia coli K-12 MG1655: prpB
* Bacillus subtilis subsp. subtilis 168: prpB
* Pseudomonas aeruginosa PAO1: prpB

Cross-references
* COG: COG2513
* GO: 0046421

References
* Horswill AR and Escalante-Semerena JC. In vitro conversion of propionate to pyruvate by Salmonella enterica enzymes: 2-methylcitrate dehydratase (PrpD) and aconitase Enzymes catalyze the conversion of 2-methylcitrate to 2-methylisocitrate. Biochemistry 40:4703-13 (2001) doi:10.1021/bi015503b
